7-cyano-7-deazaguanine biosynthesis in Sulfurimonas denitrificans (strain ATCC 33889 / DSM 1251) (Thiomicrospira denitrificans (strain ATCC 33889 / DSM 1251))

Class: Purine metabolism

Member: 7-cyano-7-deazaguanine synthase, gene queC (Suden_1070), UniProt Q30RN3, EC 6.3.4.20
  7-carboxy-7-carbaguanine + NH4(+) + 2 ATP => 7-cyano-7-carbaguanine + 2 AMP + 2 diphosphate + 2 H(+) [RHEA:27982]
  7-carboxy-7-carbaguanine + ATP + H(+) => 7-carboxyadenylyl-7-carbaguanine + diphosphate [RHEA:85175]
  7-carboxyadenylyl-7-carbaguanine + NH4(+) => 7-amido-7-carbaguanine + AMP + 2 H(+) [RHEA:85179]
  7-amido-7-carbaguanine + ATP => 7-iminomethyladenylyl-7-carbaguanine + diphosphate [RHEA:85183]
  7-iminomethyladenylyl-7-carbaguanine => 7-cyano-7-carbaguanine + AMP + H(+) [RHEA:85187]
  Cofactors: Zn(2+)
  Function: Catalyzes the ATP-dependent conversion of 7-carboxy-7-deazaguanine (CDG) to 7-cyano-7-deazaguanine (preQ(0)).
  Evidence for the pathway: by sequence model
